Template4MB Predicted Metabolism Pathway (PW176484)

Organism: Homo sapiens
Category: Metabolic

Summary:
Metabolites of Template4MB are predicted with biotransformer.

Proteins:
Cytochrome P450 3A4 (CYP3A4, P08684)

Compounds and other labels in the diagram:
Esmolol; Liver; Midodrine; Pentazocine; Sildenafil

References:
PMID 35536252